Pathway: UMP biosynthesis via de novo pathway
Organism: Finegoldia magna (strain ATCC 29328 / DSM 20472 / WAL 2508) (Peptostreptococcus magnus)

Class: Pyrimidine metabolism

Sub-pathway: (S)-dihydroorotate from bicarbonate
Step 2 of 3: Aspartate carbamoyltransferase catalytic subunit, gene pyrB (FMG_0720), UniProt B0S198, EC 2.1.3.2
  carbamoyl phosphate + L-aspartate = N-carbamoyl-L-aspartate + phosphate + H(+) [RHEA:20013]
  Function: Catalyzes the condensation of carbamoyl phosphate and aspartate to form carbamoyl aspartate and inorganic phosphate, the committed step in the de novo pyrimidine nucleotide biosynthesis pathway.
  Evidence for the pathway: by sequence model

Sub-pathway: UMP from orotate
Step 2 of 2: Orotidine 5'-phosphate decarboxylase, gene pyrF (FMG_0723), UniProt B0S1A1, EC 4.1.1.23
  orotidine 5'-phosphate + H(+) = UMP + CO2 [RHEA:11596]
  Evidence for the pathway: by sequence model
